SynGO synapse annotation of Abhd17b
Organism: Rattus norvegicus
Type: Gene Ontology causal activity model
Rationale: Fig.5: "Expression of ABHD17 selectively depalmitoylates PSD-95 in neurons" - "When wild-type ABHD17B was overexpressed by an AAV vector, the amount of di-palmitoylated PSD-95 was greatly reduced and that of non-palmitoylated PSD-95 was inversely increased (Fig. 5). " Fig.6: "Expression of ABHD17 reduces synaptic clustering of PSD-95 and AMPA receptor in neurons" - "Consistent with biochemical data, expression of ABHD17B dramatically reduced the intensity of synaptic PSD-95 clusters (Fig. 6A,B) ... Because palmitoylation-deficient GluA1 mutant shows the normal cell-surface distribution (Hayashi et al., 2005), it is suggested that the reduction of synaptic GluA1 is mediated by decreased PSD-95 scaffolds rather than slight GluA1 depalmitoylation." Fig.8; "ABHD17 specifically mediates PSD-95 depalmitoylation in neurons. " - "When we simultaneously knocked-down ABHD17A, 17B, and 17C by the AAV-miRNA vector (Fig. 3E), ... Importantly, triple-knockdown of ABHD17 members apparently delayed PSD-95 depalmitoylation process (Fig. 8A, B) and significantly prolonged the half-life of palmitate on PSD-95 to 4.8 ± 1.3 h (Fig. 8D). When neurons were treated with 2-BP for 2 h, the intensity of synaptic PSD-95 clusters was significantly reduced (Fig. 8E,F), indicating rapid depalmitoylation of PSD-95 at local synapses. Consistent with biochemical data, this reduction of PSD-95 clusters was significantly suppressed in neurons in which ABHD17 members were knocked-down. ". Experimental description: "Differential subcellular distribution of FLAG-tagged ABHD proteins and Lypla2. Note that some populations of ABHD17A localized at the postsynaptic membranes labeled by pan-Shank antibody (red) in 14 DIV rat hippocampal neurons." - "The cDNAs of rat ...ABHD17A (NM_001006983), ... ABHD17B (NM_146096), ABHD17C (NM_133722), ..."
Gene products: Abhd17b

Annotated activities:
1. activity of Abhd17b [PMID 27307232]
   part of: regulation of postsynapse organization (occurs in glutamatergic synapse (part of hippocampal formation)) [PMID 27307232]